WAR1 (SGD:S000004541)
Organism: Saccharomyces cerevisiae S288C
Type: Gene Ontology causal activity model

Annotated activities:
- WAR1 has DNA-binding transcription factor activity [PMID 12588995]
- WAR1 acts in positive regulation of transcription by RNA polymerase II (part of cellular response to acidic pH; input PDR12) [PMID 12588995]
- WAR1 has sequence-specific DNA binding; input PDR12 [PMID 12588995]
Other statements:
- WAR1 (located in mitochondrion) [PMID 14576278]
- WAR1 (located in nucleus) [PMID 12588995]